Text mining of the figure suggests these Homo sapiens genes: MALL, CIT, MAL, FAS

Caption: Important AM pathways. Glycolysis, TCA cycle, and OXPHOS play major roles in energy production with the help of pathways such as the carnitine shuttle (mitochondria), which shows enhanced activity during the anti-inflammatory phase. On the contrary, Bile Acid Synthesis, and Arachidonic Acid Metabolism are heightened to induce acidic conditions to minimize pathogen survival. Pyruvate Metabolism play key roles in the immune response of the cell
Paper: Dissecting metabolic landscape of alveolar macrophage. Sunayana Malla, et al. Sci Rep. 2024;14(NA). PMC11621776, F4
Pathway figure: Important AM pathways
